Ankrah2021 - Genome scale metabolic model of Drosophila gut microbe Lactobacillus brevis (BioModels MODEL2002040005): Benzoate degradation
Organism: Levilactobacillus brevis
2 reactions and 2 genes.

1. 4 carboxymuconolactone decarboxylase (CMLDC), EC 4.1.1.44
   4-Carboxymuconolactone -> 5-Oxo-4,5-dihydrofuran-2-acetate + CO2 + H+  (cytoplasm)
   Genes: LbDm2_1520

2. 2HMCOXT, EC 5.3.2.6
   2-Hydroxymuconate -> 4-oxalocrotonate  (cytoplasm)
   Genes: LbDm2_0261

Genes: LbDm2_1520, LbDm2_0261